MCM
Type: complex
Organism: Homo sapiens
Identifier: SIGNOR-C268
Members: MCM3, MCM4, MCM5, MCM7, MCM2, MCM6

Curated causal relations that act on it:
- CDC45 (Cell division control protein 45 homolog) up-regulates the activity of MCM (complex) by binding.
  Evidence (PMID 19614620; Homo sapiens; done): The Cdc (cell division cycle) 45 protein has a central role in the regulation of the initiation and elongation stages of eukaryotic chromosomal DNA replication. Cdc45 interacts physically and functionally with the putative eukaryotic replicative DNA helicase, the MCM (mini-chromosome maintenance) complex, and forms a helicase active 'supercomplex', the CMG [Cdc45-MCM2-7-GINS (go-ichi-ni-san)] complex. These known protein-protein interactions, as well as unknown interactions and post-translational modifications, may be important for the regulation of Cdc45 and the initiation of DNA replication following DNA damage.
- CDT1 (DNA replication factor Cdt1) up-regulates the activity of MCM (complex) by binding.
  Evidence (PMID 14672932; Homo sapiens, HEK-293 cell): Chromosomal DNA replication requires the recruitment of the six-subunit minichromosome maintenance (Mcm) complex to chromatin through the action of Cdc6 and Cdt1.
- MCM2 (DNA replication licensing factor MCM2) is a component of MCM (complex).
  Evidence (PMID 19946136; Homo sapiens): The Mcm2-7 complex serves as the eukaryotic replicative helicase, the molecular motor that both unwinds duplex DNA and powers fork progression during DNA replication.
- MCM3 (DNA replication licensing factor MCM3) is a component of MCM (complex).
  Evidence (PMID 19946136; Homo sapiens): The Mcm2-7 complex serves as the eukaryotic replicative helicase, the molecular motor that both unwinds duplex DNA and powers fork progression during DNA replication.
- MCM4 (DNA replication licensing factor MCM4) is a component of MCM (complex).
  Evidence (PMID 19946136; Homo sapiens): The Mcm2-7 complex serves as the eukaryotic replicative helicase, the molecular motor that both unwinds duplex DNA and powers fork progression during DNA replication.
- MCM5 (DNA replication licensing factor MCM5) is a component of MCM (complex).
  Evidence (PMID 19946136; Homo sapiens): The Mcm2-7 complex serves as the eukaryotic replicative helicase, the molecular motor that both unwinds duplex DNA and powers fork progression during DNA replication.
- MCM6 (DNA replication licensing factor MCM6) is a component of MCM (complex).
  Evidence (PMID 19946136; Homo sapiens): The Mcm2-7 complex serves as the eukaryotic replicative helicase, the molecular motor that both unwinds duplex DNA and powers fork progression during DNA replication.
- MCM7 (DNA replication licensing factor MCM7) is a component of MCM (complex).
  Evidence (PMID 19946136; Homo sapiens): The Mcm2-7 complex serves as the eukaryotic replicative helicase, the molecular motor that both unwinds duplex DNA and powers fork progression during DNA replication.